Type: complex
Organism: Homo sapiens

Curated causal relations that act on it:
ADNP (Activity-dependent neuroprotector homeobox protein) is a component of [this complex].
  Evidence (PMID 29795351; Mus musculus, HM-1 ES cell): Here we show that ADNP interacts with the chromatin remodeller CHD4 and the chromatin architectural protein HP1 to form a stable complex, which we refer to as [this complex]. Besides mediating complex assembly, ADNP recognizes DNA motifs that specify binding of [this complex] to euchromatin. we have discovered [this complex], a gene-regulatory complex that consists of the chromatin remodeller CHD4, the DNA-binding factor ADNP, and the heterochromatin proteins HP1β and HP1γ. By locally restricting access to DNA, [this complex] prevents endodermal gene transcription in mouse ES cells and during neuroectodermal differentiation.

CBX1 (Chromobox protein homolog 1) is a component of [this complex].
  Evidence (PMID 29795351; Mus musculus, HM-1 ES cell): Here we show that ADNP interacts with the chromatin remodeller CHD4 and the chromatin architectural protein HP1 to form a stable complex, which we refer to as [this complex]. Besides mediating complex assembly, ADNP recognizes DNA motifs that specify binding of [this complex] to euchromatin. In conclusion, CHD4, ADNP and HP1β/γ form a stable protein complex, which we refer to as [this complex].

CBX3 (Chromobox protein homolog 3) is a component of [this complex].
  Evidence (PMID 29795351; Mus musculus, HM-1 ES cell): Here we show that ADNP interacts with the chromatin remodeller CHD4 and the chromatin architectural protein HP1 to form a stable complex, which we refer to as [this complex]. Besides mediating complex assembly, ADNP recognizes DNA motifs that specify binding of [this complex] to euchromatin. In conclusion, CHD4, ADNP and HP1β/γ form a stable protein complex, which we refer to as [this complex].

CHD4 (ATP-dependent chromatin remodeler CHD4) is a component of [this complex].
  Evidence (PMID 29795351; Mus musculus, HM-1 ES cell): Here we show that ADNP interacts with the chromatin remodeller CHD4 and the chromatin architectural protein HP1 to form a stable complex, which we refer to as [this complex]. Besides mediating complex assembly, ADNP recognizes DNA motifs that specify binding of [this complex] to euchromatin. In conclusion, CHD4, ADNP and HP1β/γ form a stable protein complex, which we refer to as [this complex].

Regulated entity: ChAHP
Identifier: SIGNOR-C407
Members: CBX1, CBX3, CHD4, ADNP